# TMCO5A
Organism: Homo sapiens
Identifier: Q8N6Q1
Protein name: Transmembrane and coiled-coil domain-containing protein 5A

Regulation collected from pathway and interaction resources:
1. AR (Androgen receptor) regulates transcription of TMCO5A [HTRIdb; PMID 20610535]
2. Transcription factors without a cited paper, each regulates transcription of TMCO5A: E2F1 [PAZAR, RegNetwork, TRED, DoRothEA confidence A]

Intercellular roles and location: intracellular, transmembrane, transmembrane predicted